Decrease, Heritable DNA methylation (F3) leads to Increase, Caspase transcription (F3)
Key event relationship 2111, AOP-Wiki
Upstream event: Decrease, Heritable DNA methylation (F3)
Downstream event: Increase, Caspase transcription (F3)

Part of:
- DNA methyltransferase inhibition leading to transgenerational effects (1) (AOP 340)
- DNA methyltransferase inhibition leading to transgenerational effects (2) (AOP 341)